The Sodium Channel Auxiliary Subunit TipE (SCAT) Family (TC 8.A.19)

Transporter Classification Database family. Class 8: Accessory Factors Involved in Transport; subclass 8.A: Auxiliary transport proteins.

The SCAT family is a relatively small family of insect homologues (Feng et al. 1995). Homologues of TipE possess two transmembrane segments. Five sites of glycosylation were found in TipE. TipE may be involved in the biogenesis of sodium channels but also affect channel activity. Highly negatively charged extracellular regions are found in these proteins with unknown function (Gurnett and Campbell 1996). TipE-like genes form a remarkably conserved genomic cluster across all examined insect genomes (Li et al. 2011). The insect Nav auxiliary subunits share functional features with their mammalian counterparts, although structurally and phylogenetically distant (Bourdin et al. 2015). TipE is an auxiliary subunit of the Drosophila Para sodium channel. Derst et al. 2006 described four sequences, TEH1-4, homologous to TipE in the Drosophila melanogaster genome, harboring all typical structures of both TipE and the beta-subunit family of big-conductance Ca2+-activated potassium channels: short cytosolic N- and C-terminal stretches, two transmembrane domains, and a large extracellular loop with two disulfide bonds. Whereas TEH1 and TEH2 lack the TipE-specific extension in the extracellular loop, both TEH3 and TEH4 possess two extracellular EGF-like domains. A CNS-specific expression was found for TEH1, while TEH2-4 were more widely expressed. The genes for TEH2-4 are localized close to the tipE gene on chromosome 3L. Coexpression of TEH subunits with Para in Xenopus oocytes showed a strong (30-fold, TEH1), medium (5- to 10-fold, TEH2 and TEH3), or no (TEH4) increase in sodium current amplitude, while TipE increased the current 20-fold. In addition, steady-state inactivation and the recovery from fast inactivation were altered by coexpression of Para with TEH1. Derst et al. 2006 concluded that members of the TEH-family are auxiliary subunits for Para sodium channels and possibly for other ion channels. TipE and its homologs affect Na+ channel gating (Wang et al. 2013) and differently affect Na+ channel TipE splice variants (Wang et al. 2015).